Organism: Verminephrobacter eiseniae EF01-2
Source: RegPrecise 3
Regulator type: Transcription factor
Size: 2 genes in 1 operons
Method: comparative genomics reconstruction; positions are relative to the first gene's start codon

Regulated operons:
Operon potD-potD
  Site: AAATGGACTG-(13)-AAATGGGTAT-(6)-CAAGCCACTG at -147 (score 11)
  potD (Veis_4498): ABC transporter, periplasmic spermidine putrescine-binding protein PotD (TC 3.A.1.11.1)
  potD (Veis_4497): ABC transporter, periplasmic spermidine putrescine-binding protein PotD (TC 3.A.1.11.1)

Regulon: Veis_4721 regulon
Regulator family: GntR/MocR
Regulator locus tag: Veis_4721
Regulog: Veis_4721 - Comamonadaceae
